(5Z)-dodecenoyl-CoA + L-tyrosine = N-[(5Z)-dodecenoyl]-L-tyrosine + CoA + H(+)
Rhea reaction RHEA:88407

Left side:
- (5Z)-dodecenoyl-CoA [cis-dodec-5-enoyl-CoA(4-)]: CHEBI:230464; formula C33H52N7O17P3S, charge -4; SMILES CCCCCC/C=C\CCCC(=O)SCCNC(=O)CCNC(=O)[C@H](O)C(C)(C)COP(=O)([O-])OP(=O)([O-])OC[C@H]1O[C@@H](n2cnc3c(N)ncnc32)[C@H](O)[C@@H]1OP(=O)([O-])[O-]
- L-tyrosine [L-tyrosine zwitterion]: CHEBI:58315; formula C9H11NO3, charge 0; SMILES [NH3+][C@@H](Cc1ccc(O)cc1)C(=O)[O-]
Right side:
- N-[(5Z)-dodecenoyl]-L-tyrosine [N-[(5Z)-dodecenoyl]-L-tyrosine(1-)]: CHEBI:747641; formula C21H30NO4, charge -1
- CoA [coenzyme A(4−)]: CHEBI:57287; formula C21H32N7O16P3S, charge -4; SMILES CC(C)(COP(=O)([O-])OP(=O)([O-])OC[C@H]1O[C@@H](n2cnc3c(N)ncnc32)[C@H](O)[C@@H]1OP(=O)([O-])[O-])[C@@H](O)C(=O)NCCC(=O)NCCS
- H(+) [hydron]: CHEBI:15378; formula H, charge 1; SMILES [H+]
Status: approved, chemically balanced.
Specific form of: a fatty acyl-CoA + L-tyrosine = an N-(fatty acyl)-L-tyrosine + CoA + H(+) (RHEA:88235)

Literature: PMID:37328106, PMID:34099916
